Lrrtm3
Organism: Mus musculus
Protein name: Leucine-rich repeat transmembrane neuronal protein 3

Receptors in cell-cell communication lists:
- Nrxn1 (Neurexin-1): listed by ConnectomeDB2025; PMID 26776509